A human gene variant entry

Variations
* mutations; OmimVar: 102750

Networks
* Methionine metabolism (nt06030)

Diseases
* Hypermethioninemia (H00184)

This variant is ADK deficiency.
KEGG variant 132v1, Homo sapiens
Type: Loss of function
Gene: ADK  adenosine kinase

References
* Bjursell MK et al. Adenosine kinase deficiency disrupts the methionine cycle and causes hypermethioninemia, encephalopathy, and abnormal liver function. Am J Hum Genet 89:507-15 (2011) doi:10.1016/j.ajhg.2011.09.004
